Organism: Homo sapiens
Location: Cytoplasm
General function: Involved in GTPase activator activity
Specific function: Regulatory subunit of a GTPase activating protein that has specificity for Rab3 subfamily (RAB3A, RAB3B, RAB3C and RAB3D). Rab3 proteins are involved in regulated exocytosis of neurotransmitters and hormones. Rab3 GTPase-activating complex specifically converts active Rab3-GTP to the inactive form Rab3- GDP. Required for normal eye and brain development. May participate in neurodevelopmental processes such as proliferation, migration and differentiation before synapse formation, and non- synaptic vesicular release of neurotransmitters

Associated metabolites:
Guanosine triphosphate

References:
PMID 14702039, PMID 16710414, PMID 18669648, PMID 18088087, PMID 12168954, PMID 17974005, PMID 10048485, PMID 9733780, PMID 16532399

Protein: Rab3 GTPase-activating protein non-catalytic subunit (gene RAB3GAP2, UniProt Q9H2M9, HMDBP08530, locus 1q41); also called RGAP-iso, Rab3 GTPase-activating protein 150 kDa subunit, Rab3-GAP p150, Rab3-GAP regulatory subunit, Rab3-GAP150